Reaction class: C1x-C2x:*-*:C1y+C5x-C2y+C5x; C1y-C2y:*-*:C1a+C1x+C1x-C1a+C1x+C2x
KEGG reaction class RC01912 (atom-type changes at the reaction centre, the different atoms and the matched atoms)

Substrate-product pairs:
- (-)-Isopiperitenone / (+)-cis-Isopulegone

Reactions:
- (-)-Isopiperitenone + NADPH + H+ <=> (+)-cis-Isopulegone + NADP+ (R06417)
